Reaction: NADH (MNXM10) + 2 nitric oxide + 2 O2 (MNXM735438) = 2 nitric acid (MNXM732399) + NAD(+) (MNXM8)
Not balanced or not checked.

The same reaction in each source database:
- SABIO-RK: NADH + 2 O2 + 2 Nitric oxide = NAD+ + H+ + 2 Nitrate

Names: nitric oxide dioxygenase
EC numbers: 1.14.12.17 (nitric oxide dioxygenase)
Source identifiers: SABIO-RK 5318
MetaNetX MNXR132732
